MNXR113706: emindole-SB,NADPH:oxygen oxidoreductase (14,15-epoxidizing)

Reaction: emindole-SB + H(+) + O2 + NADPH = 14,15-epoxyemindole-SB + NADP(+) + H2O
Mass and charge balanced.
Compounds:
- emindole-SB (MNXM1100315; chebi:192683), C28H39NO, charge 0, SMILES CC(C)=CCC[C@]1(C)[C@@H](O)CC[C@@]2(C)[C@H]1CC[C@H]1CC3=C(NC4=CC=CC=C43)[C@@]12C
- H(+) (MNXM1; mnx:PROTON), H, charge 1, SMILES [H+]
- O2 (MNXM735438; chebi:15379), O2, charge 0, SMILES O=O
- NADPH (MNXM738702; chebi:57783), C21H26N7O17P3, charge -4, SMILES NC(=O)C1=CN([C@@H]2O[C@H](COP(=O)([O-])OP(=O)([O-])OC[C@H]3O[C@@H](N4C=NC5=C4N=CN=C5N)[C@H](OP(=O)([O-])[O-])[C@@H]3O)[C@@H](O)[C@H]2O)C=CC1
- 14,15-epoxyemindole-SB (MNXM1100317; chebi:192684), C28H39NO2, charge 0, SMILES CC1(C)O[C@@H]1CC[C@]1(C)[C@@H](O)CC[C@@]2(C)[C@H]1CC[C@H]1CC3=C(NC4=CC=CC=C43)[C@@]12C
- NADP(+) (MNXM5; chebi:58349), C21H25N7O17P3, charge -3, SMILES NC(=O)C1=CC=C[N+]([C@@H]2O[C@H](COP(=O)([O-])OP(=O)([O-])OC[C@H]3O[C@@H](N4C=NC5=C4N=CN=C5N)[C@H](OP(=O)([O-])[O-])[C@@H]3O)[C@@H](O)[C@H]2O)=C1
- H2O (WATER; mnx:WATER), H2O, charge 0, SMILES [H]O[H]
EC numbers: 1.14.13; 1.14.13.-

The same reaction in each source database:
- KEGG R10351 (emindole-SB,NADPH:oxygen oxidoreductase (14,15-epoxidizing)): Emindole SB + Oxygen + NADPH + H+ <=> 14,15-Epoxyemindole SB + NADP+ + H2O
- MetaCyc RXN-15496: emindole-SB + dioxygen + NADPH + H+ => 14,15-epoxyemindole-SB + NADP+ + H2O
- ModelSEED rxn40174 (emindole-SB,NADPH:oxygen oxidoreductase (14,15-epoxidizing)): NADPH + O2 + H+ + Emindole SB = H2O + NADP + 14,15-Epoxyemindole SB
